D-galactonate degradation in Escherichia coli O8 (strain IAI1)

Class: Carbohydrate acid metabolism

Sub-pathway: D-glyceraldehyde 3-phosphate and pyruvate from D-galactonate
Step 1 of 3: D-galactonate dehydratase, gene dgoD (ECIAI1_3870), UniProt B7M4I1, EC 4.2.1.6
  D-galactonate = 2-dehydro-3-deoxy-D-galactonate + H2O [RHEA:18649]
  Cofactors: Mg(2+)
  Evidence for the pathway: by sequence model
